Organism: Homo sapiens
Source: DIANA-TarBase

Experimentally supported targets (138):
AFAP1, AGPAT3, AHSA2P, ALS2, ANKMY2, ARFIP2, ARHGAP31, ATAD2, ATP1B3, ATP6V0A1, BCAP29, BMF, BMP2K, BOD1L1, BTBD10, C11orf58, CARHSP1, CCDC85C, CCND2, CCT3, CFL2, CHD4, CTDSP2, CTSL, DCP1A,
DCP2, DENND5B, DIRAS1, DNMT1, DUSP18, EEF1G, EFTUD2, EIF2S3B, EIF4G3, ELMO1, EPB41L3, EPM2A, ERO1B, ESYT1, ETFA, FIS1, FOSB, FOXA2, GLI3, GLO1, GPNMB, H6PD, HDIP1, HK1, HNRNPU,
HSPA4, HTR1F, IL24, ISOC2, IST1, ITGA2, JUN, KBTBD8, KIDINS220, KLF9, LAMC1, LEPROT, LGALS3BP, LPGAT1, MATN2, MBD2, MBP, MCM6, MDGA2, MEX3C, MME, MNT, NDUFC2, NEDD4, NEURL1,
NEXMIF, NLE1, NSRP1, NUMA1, PABIR2, PARM1, PCDH17, PCMTD1, PCSK1, PLAGL1, PPP2R2D, PRMT2IP, PRR14L, PSAP, PTPN4, PTPRN, PTX3, QKI, RAB11A, RAB3GAP1, RFLNB, RICTOR, RNF135, RPS3A, RREB1,
RTL6, SERPINE1, SETD7, SF3B3, SGK1, SLC38A4, SLIT2, SMAD1, SON, SORL1, SPRY4, SRI, SSR1, STAU1, SYT16, TACC1, TGFBR3, THUMPD1, TIMP2, TM4SF1, TNFRSF21, TPCN1, TRAK1, TTC17, TUFM,
UBQLN1, UCHL1, UGCG, VAPB, VLDLR, WDFY1, XPOT, YPEL5, ZNF234, ZNF580, ZNF607, ZNF652, ZNF655

microRNA: hsa-miR-342-3p
